An enzyme

Reaction:
* (S)-lactate + oxaloacetate = pyruvate + malate

Reactions in KEGG:
* (S)-Lactate + Oxaloacetate <=> (S)-Malate + Pyruvate (R01447)

Substrates:
* (S)-lactate; oxaloacetate

Products:
* pyruvate; malate

Pathways:
* Pyruvate metabolism (map00620)
* Metabolic pathways (map01100)

Name of this enzyme: lactate---malate transhydrogenase
EC 1.1.99.7
Class: Oxidoreductases > Acting on the CH-OH group of donors > With unknown physiological acceptors
Systematic name: (S)-lactate:oxaloacetate oxidoreductase
Also called: malate-lactate transhydrogenase

Comment:
* Catalyses hydrogen transfer from C3 or C4 (S)-2-hydroxy acids to 2-oxo acids. It contains tightly bound nicotinamide nucleotide in its active centre. This cofactor cannot be removed without denaturation of the protein.

History:
* EC 1.1.99.7 created 1972

References:
* Allen SH. The isolation and characterization of malate-lactate transhydrogenase from Micrococcus lactilyticus. J Biol Chem 241:5266-75 (1966) PMID:4289051
* Allen SH and Patil JR. Studies on the structure and mechanism of action of the malate-lactate transhydrogenase. J Biol Chem 247:909-16 (1972) PMID:4333516
